Text mining of the figure suggests these Homo sapiens genes: KIT, CD44, IL6

Caption: Hypothetic schema of the data we obtained. Ovarian cancer cells that are detached from the primary site (the ovary) reprogram their metabolism from glycolysis to lipid metabolism. Accordingly, the expression levels of CD44 and c-kit decrease. During starvation, the expression level of CD44 further decreases, but that of c-kit increases. When ovarian cancer cells are exposed to IL-6 near the omentum, the expression level of CD44 further increases, but that of c-kit decreases. These changing patterns may contribute to maintaining an overall ‘CSC-like’ status. Indeed, the mTOR pathway is reactivated accordingly. This process was considered as an explanation of why ovarian cancer cells often metastasize to the omentum.
Paper: Detachment from the primary site and suspension in ascites as the initial step in metabolic reprogramming and metastasis to the omentum in ovarian cancer. Masakazu Sato, et al. Oncol Lett. 2018 Jan;15(1):1357-1361. PMC5772787, F3
Pathway figure: Hypothetic schema of the data we obtained
